Relations of Homo sapiens DDX10 in Comparative Toxicogenomics Database, through Pathway Commons
Gene-to-gene relations here were derived automatically, often by joining two papers through a shared chemical. They need not mean that one gene acts on the other.

DDX10 is affected by (-)-epigallocatechin 3-gallate [PMID 22079256]; 17beta-estradiol [PMID 22574217, 31614463]; 2,3,7,8-tetrachlorodibenzodioxine [PMID 21632981, 22298810]; 2-methylcholine [PMID 21179406]; Aflatoxin B2 alpha [PMID 30157460]; Archazolid B [PMID 25218289]; Arsenic [PMID 25304211]; CGP 52608 [PMID 28238834]; Copper [PMID 20971185]; FR900359 [PMID 37730182]; N(alpha)-methyl-L-tryptophan [PMID 31054353]; Resveratrol [PMID 23557933]; Zinc deficiency [PMID 18593933]; acrolein [PMID 32699268]; afimoxifene [PMID 21233418]; aflatoxin B1 [PMID 27153756]; all-trans-retinoic acid [PMID 16140955, 33167477]; alpha-pinene [PMID 32699268]; aristolochic acid A [PMID 33212167]; azathioprine [PMID 19192274]; benzo[a]pyrene [PMID 20064835, 20106945, 21632981, 33278487]; benzo[a]pyrene diol epoxide I [PMID 19150397]; caffeine [PMID 35688186]; cisplatin [PMID 27392435, 27594783]; coumarin [PMID 35688186].
DDX10 is affected by crocidolite asbestos [PMID 18687144]; cyclosporin A [PMID 20106945, 25562108, 27989131]; estrogen [PMID 21233418]; ethyl methanesulfonate [PMID 23649840]; hydrogen peroxide [PMID 20044591]; methotrexate [PMID 19192274]; methyl methanesulfonate [PMID 23649840]; ozone [PMID 32699268]; paracetamol [PMID 26690555]; phenobarbital [PMID 19159669]; potassium chromate [PMID 22079256]; pyrimidifen [PMID 33512557]; ribonucleotide; rotenone [PMID 33512557]; silicon dioxide [PMID 25895662]; sodium aurothiomalate [PMID 19192274]; temozolomide [PMID 31758290]; thiophenes [PMID 16140955]; valproic acid [PMID 25979313, 29154799]; volatile organic compound [PMID 32699268]; zoledronic acid [PMID 24714768].
DDX10 is in a complex with RORA.